Curated chemical-gene interactions, Comparative Toxicogenomics Database
Organism: Ursus maritimus

Interactions in context:
- [1-Methyl-3-isobutylxanthine co-treated with INS protein co-treated with the compound] results in increased expression of FABP4 mRNA (PMID 27602593)
- Environmental Pollutants inhibits the reaction [[1-Methyl-3-isobutylxanthine co-treated with INS protein co-treated with the compound] results in increased expression of FABP4 mRNA] (PMID 27602593)
- mono-(2-ethylhexyl)phthalate promotes the reaction [[1-Methyl-3-isobutylxanthine co-treated with INS protein co-treated with the compound] results in increased expression of FABP4 mRNA] (PMID 27602593)
- [1-Methyl-3-isobutylxanthine co-treated with INS protein co-treated with the compound] results in increased expression of PPARG mRNA (PMID 27602593)
- Environmental Pollutants inhibits the reaction [[1-Methyl-3-isobutylxanthine co-treated with INS protein co-treated with the compound] results in increased expression of PPARG mRNA] (PMID 27602593)
- mono-(2-ethylhexyl)phthalate promotes the reaction [[1-Methyl-3-isobutylxanthine co-treated with INS protein co-treated with the compound] results in increased expression of PPARG mRNA] (PMID 27602593)

Effects on cell and tissue processes:
- [1-Methyl-3-isobutylxanthine co-treated with INS protein co-treated with the compound] results in increased positive regulation of sequestering of triglyceride, in Adipocytes, Cells, Cultured (PMID 27602593)
- mono-(2-ethylhexyl)phthalate promotes the reaction [[1-Methyl-3-isobutylxanthine co-treated with INS protein co-treated with the compound] results in increased positive regulation of sequestering of triglyceride], in Adipocytes, Cells, Cultured (PMID 27602593)

Compound: Dexamethasone (MeSH D003907)
